SPBC1773.16c regulon
Schizosaccharomyces pombe, Gene Ontology annotations (PomBase)

Regulator gene: transcription factor

Targets (4):
- SPOM_SPBC1773.12 (SPBC1773.12), transcription factor: target of RNA polymerase II cis-regulatory region sequence-specific DNA binding, high-throughput direct assay, PMID 40015273
- SPOM_SPBC1773.13 (SPBC1773.13), aromatic aminotransferase: target of RNA polymerase II cis-regulatory region sequence-specific DNA binding, high-throughput direct assay, PMID 40015273
- arg7 (SPBC1773.14), argininosuccinate lyase: target of RNA polymerase II cis-regulatory region sequence-specific DNA binding, high-throughput direct assay, PMID 40015273
- dal52 (SPBC1773.15), dipeptide transmembrane transporter: target of RNA polymerase II cis-regulatory region sequence-specific DNA binding, high-throughput direct assay, PMID 40015273
